SBML model, repository egonw/daniela: WP5382
Converted automatically from a diagram. The converter did not recognize some arrows, so a reaction below may stand for an inhibition or another kind of link.

Publication: PMID 29286147, PMID 22923731, PMID 24727033, PMID 33894227, PMID 28769795, PMID 35954181

Regulation of TGFβ/Smad Signaling Pathway in Trabecular Meshwork (TM) cells. In this pathway, TGF-β binds to the TGF-β-type II receptor, inducing the activation of the TGF-β-type-I receptor. This induces the phosphorylation of Smad2/3 proteins which form a complex with Smad4. The translocation of this complex to the nucleus is facilitated by the TAZ protein. Once in the nucleous, it binds to SBEs (Smad Binding Elements), promoting the transcription of TGF-beta-response genes. The inhibition of this translocation instead occurs when phosphorylated TAZ protein interacts with 14-3-3 protein preventing the formation of complex TAZ-Smad. The translated ECM proteins are secreted by TM cells to the extracellular space.
[DataNode:bff42] Unknown attribute of node. Key: org.pathvisio.DoubleLineProperty; value: Double [-:-] This database type is not implemented yet: Uniprot-SwissProt; resource: P05121 S [DataNode:de268] Unknown attribute of node. Key: org.pathvisio.DoubleLineProperty; value: Double [-:-] This database type is not implemented yet: Uniprot-SwissProt; resource: P01137 [DataNode:a70c6] Unknown attribute of node. Key: org.pathvisio.DoubleLineProperty; value: Double [LINE:id1e336d19] Unknown attribute of node. Key: org.pathvisio.DoubleLineProperty; value: Double [LINE:id8329ec1f] Interaction is not connected [LINE:a3c86] Interaction is not connected [LINE:b6200] Unknown attribute of node. Key: org.pathvisio.DoubleLineProperty; value: Double [LINE:d7f3c] Unknown attribute of node. Key: org.pathvisio.DoubleLineProperty; value: Double [LINE:d13e3] Unknown attribute of node. Key: org.pathvisio.DoubleLineProperty; value: Double [LINE:d6ce2] Interaction is not connected [TRANSCRIPTION_TRANSLATION:b6200] Invalid interaction type. [TRANSCRIPTION_TRANSLATION:d13e3] Invalid interaction type. [MODIFICATION:e8074] Invalid interaction type. [TRANSCRIPTION_TRANSLATION:d7f3c] Invalid interaction type. [TRANSCRIPTION_TRANSLATION:id1e336d19] Invalid interaction type. [Label:c86ed] Label cannot be part of reaction. Tranforming to Unknown [:d9197] Shape can not be part of reaction. Tranforming to Unknown [HeterodimerAssociationReaction:id14682] Reaction should contain at least 2 reactants. GraphId: id14682 [HeterodimerAssociationReaction:e2e20] Reaction should contain at least 2 reactants. GraphId: e2e20 [HeterodimerAssociationReaction:idae043325] Reaction should contain at least 2 reactants. GraphId: idae043325 [HeterodimerAssociationReaction:fda4c] Reaction should contain at least 2 reactants. GraphId: fda4c [Complex:b6eab] Empty element is invalid [Complex:b83b9] Empty element is invalid [Complex:a983a] Empty element is invalid [Complex:f73f8] Empty element is invalid

Compartments: These ECM proteins  play a role in:  - Cell adhesion - Proliferation - Migration - ECM degradation  (size 1); default (size 1)

Species
- Smad4 [default]: symbol species_0; initial 0; UniProt Q13485 SMAD4
- ECM proteins [default]: symbol species_1; initial 0
- Smad4 [These ECM proteins  play a role in:  - Cell adhesion - Proliferation - Migration - ECM degradation ]: symbol species_2; initial 0; UniProt Q13485 SMAD4
- SERPINE1: symbol species_3; in These ECM proteins  play a role in:  - Cell adhesion - Proliferation - Migration - ECM degradation ; initial 0
- Smad3 [default]: symbol species_4; initial 0; UniProt P84022 SMAD3
- Periostin: symbol species_5; in These ECM proteins  play a role in:  - Cell adhesion - Proliferation - Migration - ECM degradation ; initial 0; UniProt Q15063 POSTN
- TAZ [default]: symbol species_6; initial 0; UniProt Q9GZV5 WWTR1
- TGF-β: symbol species_7; in default; initial 0
- Smad4 [default]: symbol species_8; initial 0; UniProt Q13485 SMAD4
- 14-3-3 [default]: symbol species_9; initial 0; UniProt P61981 YWHAG
- df776: symbol species_10; in These ECM proteins  play a role in:  - Cell adhesion - Proliferation - Migration - ECM degradation ; initial 0
- Sparc: symbol species_11; in These ECM proteins  play a role in:  - Cell adhesion - Proliferation - Migration - ECM degradation ; initial 0; UniProt P09486 SPARC
- TGFβ-II-R: symbol species_12; in These ECM proteins  play a role in:  - Cell adhesion - Proliferation - Migration - ECM degradation ; initial 0; UniProt A3QNQ0
- d7a78: symbol species_13; in These ECM proteins  play a role in:  - Cell adhesion - Proliferation - Migration - ECM degradation ; initial 0
- de9ab: symbol species_14; in These ECM proteins  play a role in:  - Cell adhesion - Proliferation - Migration - ECM degradation ; initial 0
- Smad3 [default]: symbol species_15; initial 0; UniProt P84022 SMAD3
- PAI-1: symbol species_16; in These ECM proteins  play a role in:  - Cell adhesion - Proliferation - Migration - ECM degradation ; initial 0; UniProt P05121 SERPINE1
- CTFG: symbol species_17; in These ECM proteins  play a role in:  - Cell adhesion - Proliferation - Migration - ECM degradation ; initial 0; UniProt P29279 CCN2
- ddc11: symbol species_18; in These ECM proteins  play a role in:  - Cell adhesion - Proliferation - Migration - ECM degradation ; initial 0
- SPARC: symbol species_19; in These ECM proteins  play a role in:  - Cell adhesion - Proliferation - Migration - ECM degradation ; initial 0; UniProt P09486 SPARC
- TAZ [These ECM proteins  play a role in:  - Cell adhesion - Proliferation - Migration - ECM degradation ]: symbol species_20; initial 0; UniProt Q9GZV5 WWTR1
- Smad2 [default]: symbol species_21; initial 0; UniProt Q15796 SMAD2
- species_22: in These ECM proteins  play a role in:  - Cell adhesion - Proliferation - Migration - ECM degradation ; initial 0
- TAZ [These ECM proteins  play a role in:  - Cell adhesion - Proliferation - Migration - ECM degradation ]: symbol species_23; initial 0; UniProt Q9GZV5 WWTR1
- TGFβ-III-R: symbol species_24; in These ECM proteins  play a role in:  - Cell adhesion - Proliferation - Migration - ECM degradation ; initial 0; UniProt Q03167 TGFBR3. TGFβ type III receptor has exclusively a supporting role.
- TAZ [default]: symbol species_25; initial 0; UniProt Q9GZV5 WWTR1
- Smad2 [default]: symbol species_26; initial 0; UniProt Q15796 SMAD2
- 14-3-3 [These ECM proteins  play a role in:  - Cell adhesion - Proliferation - Migration - ECM degradation ]: symbol species_27; initial 0; UniProt P61981 YWHAG
- POSTN: symbol species_28; in These ECM proteins  play a role in:  - Cell adhesion - Proliferation - Migration - ECM degradation ; initial 0; UniProt Q15063 POSTN
- Smad3 [default]: symbol species_29; initial 0; UniProt P84022 SMAD3
- TGF-β response genes: symbol species_30; in These ECM proteins  play a role in:  - Cell adhesion - Proliferation - Migration - ECM degradation ; initial 0
- Smad3 [These ECM proteins  play a role in:  - Cell adhesion - Proliferation - Migration - ECM degradation ]: symbol species_31; initial 0; UniProt P84022 SMAD3
- Smad2 [These ECM proteins  play a role in:  - Cell adhesion - Proliferation - Migration - ECM degradation ]: symbol species_32; initial 0; UniProt Q15796 SMAD2
- Smad2 [default]: symbol species_33; initial 0; UniProt Q15796 SMAD2
- CNN2: symbol species_34; in These ECM proteins  play a role in:  - Cell adhesion - Proliferation - Migration - ECM degradation ; initial 0; UniProt P29279 CCN2
- TGFβ-I-R: symbol species_35; in These ECM proteins  play a role in:  - Cell adhesion - Proliferation - Migration - ECM degradation ; initial 0; UniProt P36897 TGFBR1
- ECM proteins [These ECM proteins  play a role in:  - Cell adhesion - Proliferation - Migration - ECM degradation ]: symbol species_36; initial 0

Reactions
1. d13e3 (biochemical reaction): CNN2 => CTFG
   PMID 22923731
2. d7f3c (biochemical reaction): SERPINE1 => PAI-1
   PMID 22923731
3. e8074: TGFβ-II-R => TGFβ-I-R
4. e2e20: TAZ [These ECM proteins  play a role in:  - Cell adhesion - Proliferation - Migration - ECM degradation ] (species_20) => df776
5. f0eaa (biochemical reaction): Smad3 [These ECM proteins  play a role in:  - Cell adhesion - Proliferation - Migration - ECM degradation ] => d7a78
   catalyst: TGFβ-I-R
6. id6df88176 (biochemical reaction): ddc11 => TGF-β response genes
7. id14682: 14-3-3 [These ECM proteins  play a role in:  - Cell adhesion - Proliferation - Migration - ECM degradation ] => TAZ [These ECM proteins  play a role in:  - Cell adhesion - Proliferation - Migration - ECM degradation ] (species_23)
8. id14683: de9ab => ddc11
9. fda4c: TGF-β => TGFβ-II-R
10. idec455bcc (biochemical reaction): ECM proteins [These ECM proteins  play a role in:  - Cell adhesion - Proliferation - Migration - ECM degradation ] => ECM proteins [default]
11. idae043325: d7a78 => Smad4 [These ECM proteins  play a role in:  - Cell adhesion - Proliferation - Migration - ECM degradation ]
12. id14681 (biochemical reaction): TAZ [These ECM proteins  play a role in:  - Cell adhesion - Proliferation - Migration - ECM degradation ] (species_20) => TAZ [These ECM proteins  play a role in:  - Cell adhesion - Proliferation - Migration - ECM degradation ] (species_23)
13. id1e336d19 (biochemical reaction): POSTN => Periostin
   PMID 24727033
14. id3e788ced (catalysis): species_22 => ECM proteins [These ECM proteins  play a role in:  - Cell adhesion - Proliferation - Migration - ECM degradation ]
15. b6200 (biochemical reaction): SPARC => Sparc
   PMID 24727033